Gluconeogenesis in Thermodesulfovibrio yellowstonii (strain ATCC 51303 / DSM 11347 / YP87)

Class: Carbohydrate biosynthesis

Member: Triosephosphate isomerase, gene tpiA (THEYE_A1144), UniProt B5YL53, EC 5.3.1.1
  D-glyceraldehyde 3-phosphate = dihydroxyacetone phosphate [RHEA:18585]
  Location: Cytoplasm
  Evidence for the pathway: by sequence model
